ARHGEF16: pathway-derived functional interactions
Reactome functional interaction network. Organism: Homo sapiens.

- ARHGEF16 acts on [catalysis] RAC1, RHOA, RHOB, RHOC.